AWAT1 (Acyl-CoA wax alcohol acyltransferase 1, Q58HT5), Homo sapiens
============================================================

Lipid metabolism enzyme curated in SwissLipids (SLP:000000306). Curated reactions: 10.

1. (9Z)-octadecenoyl-CoA + 1,2-di-(9Z-octadecenoyl)-sn-glycerol => 1,2,3-tri-(9Z-octadecenoyl)-sn-glycerol + CoA (RHEA:38220)
2. hexadecan-1-ol + (9Z)-octadecenoyl-CoA => 1-O-hexadecyl (9Z)-octadecenoate + CoA (RHEA:38228)
3. (9Z)-octadecenoyl-CoA + decan-1-ol => CoA + 1-O-decyl-(9Z)-octadecenoate (RHEA:38224)
4. (9Z)-hexadecen-1-ol + (9Z)-octadecenoyl-CoA => CoA + 1-O-(9Z)-hexadecenyl (9Z)-octadecenoate (RHEA:38232)
5. octadecan-1-ol + (9Z)-octadecenoyl-CoA => CoA + 1-O-octadecyl (9Z)-octadecenoate (RHEA:38236)
6. (9Z)-octadecenoyl-CoA + (9Z)-octadecen-1-ol => CoA + 1-O-(9Z)-octadecenyl (9Z)-octadecenoate (RHEA:38240)
7. hexadecan-1-ol + hexadecanoyl-CoA => hexadecyl hexadecanoate + CoA (RHEA:38168)
8. (9Z)-hexadecenoyl-CoA + hexadecan-1-ol => 1-O-hexadecyl (9Z)-hexadecenoate + CoA (RHEA:38248)
9. octadecanoyl-CoA + hexadecan-1-ol => 1-O-hexadecyl octadecanoate + CoA (RHEA:38252)
10. 1 eicosan-1-ol + 1 (9Z)-octadecenoyl-CoA => 1 1-O-eicosanyl (9Z)-octadecenoate + 1 CoA (RHEA:38244)